FUNDC1 regulates mitochondrial dynamics at the ER–mitochondrial contact site under hypoxic conditions
FUNDC1 regulates mitochondrial dynamics at the ER–mitochondrial contact site under hypoxic conditions. Wenxian Wu, et al. EMBO J. 2016 Jul 1;35(13):1368-1384. PMC4864280, F7

Under normoxic conditions, the ER and mitochondria remain in close contact. Small amounts of DRP1 are recruited to mitochondria to maintain the balance of mitochondrial fission and fusion. A small proportion of FUNDC1 associates with the ER membrane protein calnexin at the sites where ER and mitochondria are tethered. At the early stage of hypoxia, FUNDC1 increasingly accumulates at the MAM by interacting with calnexin mediated by an unknown intermediate protein. As mitophagy proceeds, FUNDC1 and calnexin dissociate, and DRP1 is recruited by FUNDC1 to the MAM to initiate mitochondrial constriction. Mitochondria are further constricted by self‐assembled DRP1 and fragment at the later stage of hypoxia. Meanwhile, the most upstream ATG complex (ULK1 complex) phosphorylates FUNDC1 to promote engulfment and clearance of damaged mitochondria by the autophagy pathway (Wu et al, ).

Possible Homo sapiens genes, matched automatically to the figure's text: CRMP1, UTRN, DENR, DNM1L, DAPK2, CANX, MAP1LC3A
